ACSM2B (Homo sapiens): relations recorded in PathBank
Pathway Commons derived these pairs by rule from the database's reactions. Any PMIDs belong to those reactions, and may not test the pair.

ACSM2B catalyses a step that follows the step catalysed by ACAA2 [PMID 3705620, 4721607, 5862532, 8241273, 10434065, 11470804 and 1 more]; ACAT1 [PMID 3705620, 5862532, 10434065, 11470804, 12616642, 20167786 and 1 more]; ACAT2; CS [PMID 3705620, 5862532, 6824331, 9792662, 9809442, 10434065 and 5 more]; GCAT; HADHA [PMID 3705620, 5862532, 10434065, 11470804, 12616642, 19737925]; HADHB [PMID 3705620, 5862532, 10434065, 11470804, 12616642, 19737925]; HMGCS2 [PMID 3705620, 5862532, 10434065, 11470804, 11479731, 12616642]; SUCLG1 [PMID 3705620, 5862532, 9765290, 9765291, 10434065, 10727444 and 7 more]; SUCLG2 [PMID 3705620, 5862532, 9765290, 9765291, 10434065, 10727444 and 6 more].